MNXR196911: reaction in the MetaNetX namespace

Reaction: andiconin + H(+) + O2 + NADPH = andilesin D + NADP(+) + H2O
Mass and charge balanced.
EC numbers: 1.14.13

The same reaction in each source database:
- MetaCyc RXN-16087: andiconin + dioxygen + NADPH + H+ => andilesin D + NADP+ + H2O
- Rhea 82639: andiconine + NADPH + O2 + H(+) = andilesin D + NADP(+) + H2O
